Glucosylceramides
Mus musculus, Comparative Toxicogenomics Database, MeSH D005963

Interactions in context:
- [miglustat results in decreased activity of UGCG protein] which results in decreased abundance of Glucosylceramides (PMID 10037475)
- [RV 538 results in decreased activity of UGCG protein] which results in decreased abundance of Glucosylceramides (PMID 10037475)

Effects on cell and tissue processes:
- [[Dietary Fats results in increased susceptibility to A357300] which affects fatty acid metabolic process] which results in increased abundance of Glucosylceramides, in Adipose Tissue, Brown (PMID 31048375)
- [[Dietary Fats results in increased susceptibility to CKD732] which affects fatty acid metabolic process] which results in increased abundance of Glucosylceramides, in Adipose Tissue, Brown (PMID 31048375)
